Organism: Salmonella heidelberg (strain SL476)

Sub-pathway: L-asparagine from L-aspartate (ammonia route)
Step 1 of 1: Aspartate--ammonia ligase, gene asnA (SeHA_C4210), UniProt B4TAY6, EC 6.3.1.1
  L-aspartate + NH4(+) + ATP = L-asparagine + AMP + diphosphate + H(+) [RHEA:11372]
  Location: Cytoplasm
  Evidence for the pathway: by sequence model

Pathway: L-asparagine biosynthesis (amino-acid biosynthesis) in Salmonella heidelberg (strain SL476).
